Pathway figure: Biosynthesis of the phosphonate antibiotic argolaphos A (3)
Paper: Harnessing phosphonate antibiotics argolaphos biosynthesis enables a synthetic biology-based green synthesis of glyphosate. Leixia Chu, et al. Nat Commun. 2022;13:1736. PMC8976061, F4
Possible Homo sapiens genes, matched automatically to the figure's text: ALPL, ALPI, ALPG

Caption: a Proposed biosynthetic pathway of argolaphos A (3). Putative steps are indicated with dashed arrows. PEP phosphoenolpyruvate, PnPy phosphonopyruvate, PnAA phosphonoacetaldehyde, 2-HEP 2-hydroxyethylphosphonate, HMP hydroxymethylphosphonate, PFA phosphonoformaldehyde. b DcsA is the proposed hydroxylase involved in arginine Nω-oxidation in the biosynthesis of d-cycloserine. c Mhr24 is a hydroxylase in the oxidation of arginine N5 of miharamycin B to yield miharamycin A.
